Pathway figure: MiR-126 pro- and anti-angiogenic function in different cell-types
Paper: An integrated hypothesis for miR-126 in vascular disease. Bo Yu, et al. Med Res Arch. ;8(5):2133. PMC8247566, F2
Candidate Homo sapiens genes, from OCR of the figure and alias matching: VCAM1, S1PR2, PIK3R2, DLK1, RPE

Caption: A: In ECs or EPCs, where miR-126 expression is high but VEGF expression is low, miR-126–3p promotes angiogenesis, vascular repair and regeneration through targeting Spred-1, PIK3R2 in the ERK and AKT pathways respectively. miR-126–5p enhances angiogenesis through targeting DLK1. miR-126 also represses inflammation by targeting VCAM-1 and S1PR2, therefore helping maintaining vascular integrity; B: In cancer or RPE cells, where miR-126 expression is low and VEGF expression is high, miR-126 overexpression inhibits tumor angiogenesis through targeting VEGF, and inhibits cancer cell proliferation, invasion and survival by targeting PIK3Rs in the PI3K-AKT pathway.
